Pathway figure: Graphic depiction of the conclusion from the present study
Paper: LncRNA XIST sponges miR-199a-3p to modulate the Sp1/LRRK2 signal pathway to accelerate Parkinson’s disease progression. Qian Zhou, et al. Aging (Albany NY). 2021 Feb 15;13(3):4115-4137. PMC7906184, F10
Automatic matches of the figure's words to Homo sapiens gene names (unchecked): XIST, SP1, LRRK2

Caption: Graphic depiction of the conclusion from the present study. LncRNA XIST sponges miR-199a-3p to upregulate Sp1/LRRK2 axis to accelerate PD progression by inhibition of cell proliferation and promotion of cell apoptosis.
